Phosphorylcholine
Mus musculus, Comparative Toxicogenomics Database, MeSH D010767

Effects on cell and tissue processes:
- [Dextran Sulfate affects amine metabolic process] which results in decreased abundance of Phosphorylcholine, in Colon (PMID 37385329)
- [bisphenol AF affects cellular response to xenobiotic stimulus] which results in increased abundance of Phosphorylcholine, in Liver (PMID 30145421)
- [bisphenol S affects cellular response to xenobiotic stimulus] which results in increased abundance of Phosphorylcholine, in Liver (PMID 30145421)
- [bisphenol F affects choline metabolic process] which results in increased abundance of Phosphorylcholine, in Liver (PMID 38685157)
- [penconazole affects glycolipid metabolic process] which results in increased abundance of Phosphorylcholine, in Liver (PMID 31733957)
- [perfluorooctane sulfonic acid affects lipid metabolic process] which results in decreased abundance of Phosphorylcholine, in Plasma (PMID 33096110)
- [[perfluorooctane sulfonic acid co-treated with 3,4,5,3',4'-pentachlorobiphenyl] affects lipid metabolic process] which results in decreased abundance of Phosphorylcholine, in Plasma (PMID 33096110)
- [[Benzo(a)pyrene co-treated with 4-(N-methyl-N-nitrosamino)-1-(3-pyridyl)-1-butanone] affects metabolic process] which affects the abundance of Phosphorylcholine, in Feces (PMID 33939976)
- AHR gene alternative form affects the reaction [[beta-Naphthoflavone affects primary metabolic process] which results in decreased abundance of Phosphorylcholine], in Serum (PMID 29521512)
- [beta-Naphthoflavone affects primary metabolic process] which results in decreased abundance of Phosphorylcholine, in Serum (PMID 29521512)
- [cyanoginosin LR affects regulation of lipid metabolic process] which results in increased abundance of Phosphorylcholine, in Serum (PMID 26984711)
- [triptolide affects regulation of metabolic process] which results in decreased abundance of Phosphorylcholine, in Liver (PMID 32835833)
